Possible Homo sapiens genes, matched automatically to the figure's text: TP53, TP63, TP73, GAPDH, GAPDHP44, TERT, CDKN1A, TCEAL1, NSG1, H3P16, PTPN11, CD5L, SFTPA1, SFTPA2, NFKB1, ASPRV1, ANGPT1, ANGPT2, ANGPT4, AREG, BDNF, CSF1, EFNA1, EFNA2, EFNA3, EFNA4, EFNA5, EGF, EREG, FGF1, FGF10, FGF16, FGF17, FGF18, FGF19, FGF2, FGF20, FGF21, FGF22, FGF23, FGF3, FGF4, FGF5, FGF6, FGF7, FGF8, FGF9, FLT3LG, HGF, IGF1, IGF2, INS, KITLG, NGF, NTF3, NTF4, PDGFA, PDGFB, PDGFC, PDGFD, PGF, TGFA, VEGFA, VEGFB, VEGFC, VEGFD

Caption: Contribution of hTERT to metabolic pathways under stress. The senescence program can be activated by different stress stimuli, such as infrared radiation, UVA, UVB, heat, chemotherapeutic drugs, replicative stress, and environmental factors, e.g., tobacco, air pollutants, chemicals, and nutrition. The main molecular effects triggered by this process are anti-apoptotic response, cell-cycle arrest, metabolic changes in mitochondria, accumulation of DNA damage, and rearrangement of the chromatin. In response to changes in the nucleus, most of the senescent cells induce the p53/p21/p38MAPK/NF-κB signaling pathway. Consequently, senescence-associated secretory phenotype (SASP) is activated and numerous growth factors, cytokines, and ECM components (e.g., EGF, IL1, IL6, MMP2, MMP3) are secreted. All of these elements play an important role in autocrine and/or paracrine signaling. Under stress conditions, hTERT is distributed between the nucleus, the cytoplasm, and the mitochondria, and plays protective roles in these organelles. In the nucleus, hTERT is required to maintain telomeres and genomic stability. It can also affect chromatin structure and modulate the DNA damage response. hTERT protects mitochondria from oxidative stress (and DNA damage) by decreasing ROS levels and binding to mitochondrial DNA (mtDNA).
Paper: Potential of Naturally Derived Compounds in Telomerase and Telomere Modulation in Skin Senescence and Aging. Barbara Jacczak, et al. Int J Mol Sci. 2021 Jun;22(12):6381. PMC8232155, F3
Pathway figure: Of Naturally Derived Compounds in Telomerase and Telomere Modulation in Skin Senescence and Aging
